sphingolipid long chain base-responsive protein PIL1/LSP1
KEGG ortholog K27388
Symbol: PIL1, LSP1

[Functional classification]
  KEGG Orthology (KO) > Brite Hierarchies > Protein families: signaling and cellular processes > Transporters
  Transporters > Other transporters > Accessory factors involved in transport

[Genes in model organisms]
  Saccharomyces cerevisiae (budding yeast): PIL1, LSP1
  Schizosaccharomyces pombe (fission yeast): pil1

[Cross-references]
  TC: 8.A.148.1

[References]
  Zhang X et al. Pil1p and Lsp1p negatively regulate the 3-phosphoinositide-dependent protein kinase-like kinase Pkh1p and downstream signaling pathways Pkc1p and Ypk1p. J Biol Chem 279:22030-8 (2004) doi:10.1074/jbc.M400299200
  Yang Q and Kempken F. The Composition and the Structure of MCC/Eisosomes in Neurospora crassa. Front Microbiol 11:2115 (2020) doi:10.3389/fmicb.2020.02115
